Drug group: Macrolide antibiotic
KEGG drug group DG01551

Class
* Antibacterial

Members
* 14-membered ring macrolide antibiotic
* DG00436  Erythromycin
* D00140  Erythromycin (JP19/USP/INN)  <JP/US>
* D00851  Erythromycin estolate (USP); Erythromycin estorate (JAN)
* D01361  Erythromycin ethylsuccinate (JP19/USP)  <JP/US>
* D02009  Erythromycin lactobionate (JP19/USP)  <JP/US>
* D02184  Erythromycin stearate (JP19/USP)  <JP>
* D02523  Erythromycin acistrate (USAN)
* D02524  Erythromycin gluceptate (USP)
* D02525  Erythromycin propionate (USAN)
* D03098  Berythromycin (USAN/INN)
* D04054  Erythromycin salnacedin (USAN)
* D07909  Erythromycin thiocyanate
* D07910  Erythromycin stinoprate (INN)
* DG00603  Oleandomycin
* C01946  Oleandomycin
* D02186  Oleandomycin phosphate (JAN)
* D01710  Roxithromycin (JP19/USAN/INN)  <JP>
* D01322  Troleandomycin (USAN/INN); Triacetyloleandomycin (JAN)
* DG00605  Clarithromycin
* D00276  Clarithromycin (JP19/USP/INN)  <JP/US>
* D07710  Clarithromycin lactobionate
* D03865  Dirithromycin (USP/INN)
* D07242  Flurithromycin (INN)
* D04725  Lexithromycin (USAN/INN)
* D04896  Megalomicin potassium phosphate (USAN)
* 15-Membered ring macrolide antibiotic
* DG00606  Azithromycin
* D07486  Azithromycin (INN)
* D02134  Azithromycin hydrate (JP19)  <JP/US>
* D06390  Azithromycin (USP)  <US>
* D06258  Tulathromycin (JAN/USAN/INN)
* D06598  Gamithromycin (USAN/INN)
* 16-Membered ring macrolide antibiotic
* DG00602  Spiramycin
* D05908  Spiramycin (JAN/USAN/INN)  <JP>
* D02420  Acetylspiramycin (JP19)
* D08527  Spiramycin adipate
* D08528  Spiramycin embonate
* DG01903  Midecamycin
* D01339  Midecamycin (JP19/INN)
* D01636  Midecamycin acetate (JP19)
* DG00604  Josamycin
* D01235  Josamycin (JP19/USAN/INN)
* D05351  Josamycin propionate (JP19)
* D01897  Rokitamycin (JAN/INN)
* DG01203  Kitasamycin
* D02000  Kitasamycin tartrate (JP19)
* D01614  Acetylkitasamycin (JP19)
* D02269  Kitasamycin (JP19/USAN)
* DG01435  Tilmicosin
* D02492  Tilmicosin (USP/INN)
* D02493  Tilmicosin phosphate (USAN)
* DG01436  Tylosin
* D02490  Tylosin (USP/INN)
* D09809  Tylosin acetate isovalerte (JAN)
* D10033  Tylosin tartrate (USP)
* DG01513  Rosaramicin
* D05757  Rosaramicin (USAN/INN)
* D05758  Rosaramicin butyrate (USAN)
* D05760  Rosaramicin sodium phosphate (USAN)
* D05759  Rosaramicin propionate (USAN)
* D05761  Rosaramicin stearate (USAN)
* DG02442  Tylvalosin
* D10032  Tylvalosin (USAN/INN)
* D10034  Tylvalosin tartrate (USAN)
* D05153  Neutramycin (USAN)
* D05713  Relomycin (USAN/INN)
* D05717  Repromicin (USAN/INN)
* D10492  Tildipirosin (USAN/INN)
* D01078  Telithromycin (JAN/USAN/INN)
* D09394  Fidaxomicin (JAN/USAN)  <JP/US>
* D13243  Nafithromycin (INN)
* D05811  Sedecamycin (USAN/INN)
* D09642  Modithromycin (USAN/INN)

Comment
* ATC code: J01FA
